Pathway figure: MET amplification causes EGFR-TKI resistance by activating EGFR-independent phosphorylation of ErbB3 and downstream activation of the PI3K/AKT pathway, providing a bypass resistance mechanism in the presence of an EGFR-TKI
Paper: MET inhibitors for targeted therapy of EGFR TKI-resistant lung cancer. Qiming Wang, et al. J Hematol Oncol. 2019;12:63. PMC6588884, Fig. 3
Text mining of the figure suggests these Homo sapiens genes: AKT1, AKT2, MET, SART3, AKT3, EGFR, ERBB3

Caption: MET amplification causes EGFR-TKI resistance by activating EGFR-independent phosphorylation of ErbB3 and downstream activation of the PI3K/AKT pathway, providing a bypass resistance mechanism in the presence of an EGFR-TKI. MET can also activate PI3K/Akt signaling through ErbB3. In EGFRm NSCLCs with MET amplification, EGFR-TKIs can still inhibit EGFR phosphorylation but not ErbB3 phosphorylation, leading to persistent activation of PI3K/Akt signaling via ErbB3 in an EGFR-independent manner
